Pathway figure: Challenges and opportunities of bioprocessing 5-aminolevulinic acid using genetic and metabolic engineering: a critical review
Paper: Challenges and opportunities of bioprocessing 5-aminolevulinic acid using genetic and metabolic engineering: a critical review. Ying-Chen Yi, et al. Bioresour Bioprocess. 2021 Dec;8(1):100. PMC10991938, F1
Candidate Homo sapiens genes, from OCR of the figure and alias matching: PHGDH, PAEP, PREP, PTPN22, F11, PTCRA, SHMT2, F9

Caption: The C4 pathway for 5-ALA and heme synthesis. The up and down arrows beside the gene indicate the up- or down-regulation of the gene which can increase 5-ALA accumulation
